CPW 399
organism not stated, Comparative Toxicogenomics Database, MeSH C443679

CPW 399 binds to protein:
- GRIK1 (PMID 21619066)
